Pathway figure: Immunoregulation of PD-L1/PD-1 in GBC
Paper: Overview of current targeted therapy in gallbladder cancer. Xiaoling Song, et al. Signal Transduct Target Ther. 2020;5:230. PMC7542154, F3
Candidate Homo sapiens genes, from OCR of the figure and alias matching: ERBB2, EGFR, ERBB3, MTOR
Candidate Mus musculus genes, from OCR of the figure and alias matching: Erbb2, Egfr, Erbb3, ras, Mtor

Caption: Immunoregulation of PD-L1/PD-1 in GBC. a Activated ERBB2/ERBB3 mutations upregulate PD-L1 expression through activation of the PI3K/AKT signaling and RAS/RAF/MEK/ERK pathway to induce immune evasion of GBC cells. b Yellow boxes highlight that drug targeted ERBB2, PD-1, or PD-L1 could dampen immune evasion of GBC cells
